Regulon: NrdR regulon
Species: Bordetella bronchiseptica RB50
Database: RegPrecise 3
Biological process: Deoxyribonucleotide biosynthesis
Effector: Deoxyribonucleotides
Regulator family: NrdR
Regulator locus tag: BB4347
Regulog: NrdR - Alcaligenaceae
Regulator type: Transcription factor
Regulation mode: repressor
Size: 2 genes in 1 operons
Method: comparative genomics reconstruction; positions are relative to the first gene's start codon

Regulated operons:
- nrdA-nrdB. Sites: TCACTAGAATTAGTGC at -189 (score 5.5); ACACTACATCTTGTGG at -157 (score 5.3). Genes: nrdA (BB4376): Ribonucleotide reductase of class Ia (aerobic), alpha subunit (EC 1.17.4.1); nrdB (BB4377): Ribonucleotide reductase of class Ia (aerobic), beta subunit (EC 1.17.4.1).
